phosphatidylinositol biosynthesis

Organism: Saccharomyces cerevisiae S288C
Source: YeastPathways SGD 22.5

Steps:
1. a CDP-diacylglycerol + myo-inositol => a 1-phosphatidyl-1D-myo-inositol + CMP + H+ (EC 2.7.8.11; 2.7.8.11-RXN)
   enzyme: phosphatidylinositol synthase, encoded by PIS1 (YPR113W); evidence: experimental, PMID 3031032

Genes (1): PIS1

Identifier: PWY3O-3
Synonyms: PI biosynthesis
Pathway class: Cyclitols Biosynthesis; Phospholipid Biosynthesis
Part of: superpathway of phospholipid biosynthesis; superpathway of phosphatidic acid and phospholipid biosynthesis
Linked pathways: a 1-phosphatidyl-1D-myo-inositol -> phosphatidylinositol phosphate biosynthesis; gibberellin A51 -> phosphatidylinositol phosphate biosynthesis; a CDP-diacylglycerol -> CDP-diacylglycerol biosynthesis; myo-inositol -> myo-inositol biosynthesis
Evidence: experimental
References: PMID 6088233, 9370330, 3031032, 15967713, 2002005, 9885152, 22345606

Summary:
Phosphatidylinositol (PI) is an essential myo-inositol-containing phospholipid in all eukaryotes. It is the third most abundant phospholipid found in the membranes of S. cerevisiae and a precursor to phosphoinositides, inositol polyphosphates, and complex sphingolipids. PI and its metabolites are involved in a variety of biological processes including signal transduction, nuclear mRNA export, vesicle trafficking, and synthesis of the lipid anchor glycosylphosphatidylinositol. 

PI is synthesized at the endoplasmic reticulum from cytidine diphosphate diacylglycerol (CDP-DAG) and inositol in a reaction catalyzed by PI synthase (Pis1p). Synthesis of PI is increased by exogenously supplied inositol or zinc depletion. When cells are grown in inositol, PI synthase activity is greatly stimulated while phosphatidylserine synthase (Cho1p), which competes with Pis1p for their common substrate, CDP-DAG, is inhibited. Under conditions of zinc depletion, the transcription factor Zap1p binds to a zinc-responsive cis-acting element (UAS-ZRE) in the PIS1 promoter and increases PI synthase expression. Increased PI synthesis through zinc depletion or inositol supplementation leads to reduced CDP-DAG levels as well as its precursor, phosphatidic acid (PA). This PA level drop causes the Opi1p repressor to translocate to the nucleus, where it subsequently represses the transcription of many UAS-INO-containing phospholipid biosynthetic genes. Thus, in addition to its role in the biosynthesis of many important metabolites, PI synthesis indirectly contributes to the transcriptional regulation of phospholipid metabolism through its effect on intracellular PA level.

References: [PMID 15967713][PMID 2002005][PMID 9885152][PMID 22345606]
